Possible Homo sapiens genes, matched automatically to the figure's text: JAK2, STAT3, IL6
Possible Mus musculus genes, matched automatically to the figure's text: Jak2, Stat3, Il6

Caption: The antitumor mechanism of metformin in ESCC.
Paper: Metformin Downregulates PD-L1 Expression in Esophageal Squamous Cell Carcinoma by Inhibiting IL-6 Signaling Pathway. Yao Lu, et al. Front Oncol. 2021;11:762523. PMC8645640, F7
Pathway figure: Metformin Downregulates PD-L1 Expression in Esophageal Squamous Cell Carcinoma by Inhibiting IL-6 Signaling Pathway
